CAMK1
Organism: Homo sapiens
Source: kinase.com, family

Members (5):
- CAMK1, CAMK1D, CAMK1G, CAMK4, PNCK